Imatinib Mesylate
organism not stated, Comparative Toxicogenomics Database, MeSH D000068877

Imatinib Mesylate results in decreased activity of protein:
- ABL1 (PMID 16940797)
- CYP3A4 (PMID 21112467)
- KIT (PMID 16740725)
- NQO2 (PMID 21859103)
- PDGFRB (PMID 17377918)

Imatinib Mesylate results in increased expression of mRNA:
- CDKN2A, ID2, PAX5, RAG2, TCF3 (PMID 21536647)

Imatinib Mesylate results in decreased expression of mRNA:
- CCND2, CCND3, CDK6, ID3 (PMID 21536647)

Imatinib Mesylate binds to protein:
- ABL2 (PMID 21417343)
- CSF1R (PMID 20045709)

Imatinib Mesylate analog results in decreased activity of protein modified form:
- ABL1 (PMID 15501042)

Imatinib Mesylate results in decreased activity of protein mutant form:
- BCR (PMID 20222756)

Imatinib Mesylate results in decreased expression of protein:
- CDK6 (PMID 21536647)

Imatinib Mesylate results in increased expression of protein:
- ID2 (PMID 21536647)

Imatinib Mesylate results in increased activity of protein:
- TCF3 (PMID 21536647)

Interactions in context:
- CDK6 protein inhibits the reaction [Imatinib Mesylate results in increased expression of PAX5 mRNA] (PMID 21536647)
- CDK6 protein inhibits the reaction [Imatinib Mesylate results in increased expression of RAG2 mRNA] (PMID 21536647)
- Imatinib Mesylate promotes the reaction [TCF3 protein binds to CDK6 promoter] (PMID 21536647)
- Imatinib Mesylate inhibits the reaction [PDGFB protein results in increased activity of PDGFRB protein] (PMID 17268099)

Effects on cell and tissue processes:
- Imatinib Mesylate inhibits the reaction [Phosphorothioate Oligonucleotides results in increased apoptotic process], in B-Lymphocytes, Tumor Cells, Cultured (PMID 16498393)
- CDK6 protein inhibits the reaction [Imatinib Mesylate promotes the reaction [palbociclib results in increased negative regulation of mitotic cell cycle]], in Cell Line, Transformed (PMID 21536647)
- CDK6 protein inhibits the reaction [Imatinib Mesylate results in increased negative regulation of mitotic cell cycle], in Cell Line, Transformed (PMID 21536647)
- CDK6 protein inhibits the reaction [palbociclib promotes the reaction [Imatinib Mesylate results in increased negative regulation of mitotic cell cycle]], in Cell Line, Transformed (PMID 21536647)
- Imatinib Mesylate promotes the reaction [palbociclib results in increased negative regulation of mitotic cell cycle], in Cell Line, Transformed (PMID 21536647)
- Imatinib Mesylate results in increased negative regulation of mitotic cell cycle, in Blood, Cell Line, Tumor (PMID 21536647)
- Imatinib Mesylate results in increased negative regulation of mitotic cell cycle, in Cell Line, Transformed (PMID 21536647)
- palbociclib promotes the reaction [Imatinib Mesylate results in increased negative regulation of mitotic cell cycle], in Cell Line, Transformed (PMID 21536647)
- Imatinib Mesylate affects response to platelet-derived growth factor (PMID 24321339)
